RGS22 (regulator of G-protein signaling 22)
Signalling relations curated in SPIKE. Organism: Homo sapiens.

- Interacts with: GSK3B (Y2H) [PMID 17145710]